Pathway figure: GnIH in Biological Rhythms and Social Behaviors
Paper: The Role of GnIH in Biological Rhythms and Social Behaviors. Chuin Hau Teo, et al. Front Endocrinol (Lausanne). 2021;12:728862. PMC8461181, F3
Automatic matches of the figure's words to Homo sapiens gene names (unchecked): CLOCK, CTNNB1, PLD1
Automatic matches of the figure's words to Mus musculus gene names (unchecked): Clock, Ctnnb1, Pld1

Caption: The effect of social isolation and serotonin on CLOCK expression and neuronal activity of gonadotropin-inhibitory hormone (GnIH) neurons. IP3, inositol trisphosphate; PLD1, phospholipase D1. Blue arrows indicate an increase, while red arrows indicate a decrease. Chronic stress may disrupt the expression of clock genes, inducing an increase in beta-catenin while lowering neuronal activity. The heightened levels of beta-catenin activate the Wnt pathway, which can upregulate PLD1 levels. This results in increased IP3 production, triggering a heightened calcium response under acute stress and subsequently elevating neuronal activity.
